Taking aim at glycolysis with CDK8 inhibitors
Taking aim at glycolysis with CDK8 inhibitors. Robert P. Fisher. Trends Endocrinol Metab. 2018 May;29(5):281-282. PMC5911231, F1

Expression of glycolytic-pathway genes depends on the co-activator function of CDK8-Mediator, which transmits transcription-stimulatory signals from hypoxia-inducible factor 1A (HIF1A), bound at its response element (RE), to the promoter-bound, Pol II-containing pre-initiation complex (PIC). This pathway of transcriptional activation is normally triggered by hypoxia but becomes constitutively active in cancer cells, potentially sensitizing them to small-molecule inhibition of CDK8, the only known enzymatic function within the CDK8-Mediator complex.

Automatic matches of the figure's words to Homo sapiens gene names (unchecked): CDK8, ERVW-4, HIF1A, SLC25A3
